MNXR166080: octanoyl-[GcvH]:protein N-octanoyltransferase

Reaction: L-lysyl-[lipoyl-carrier protein] (MNXM1090150) + N(6)-octanoyl-L-lysyl-[glycine-cleavage complex H protein] (MNXM1090154) = L-lysyl-[glycine-cleavage complex H protein] (MNXM1090151) + N(6)-octanoyl-L-lysyl-[lipoyl-carrier protein] (MNXM1090153)
Not balanced or not checked.
EC numbers: 2.3.1.204 (octanoyl-[GcvH]:protein N-octanoyltransferase)

The same reaction in each source database:
- Rhea 20213: N(6)-octanoyl-L-lysyl-[glycine-cleavage complex H protein] + L-lysyl-[lipoyl-carrier protein] = N(6)-octanoyl-L-lysyl-[lipoyl-carrier protein] + L-lysyl-[glycine-cleavage complex H protein]
